FLT4: innate immunity interactions
Curated in InnateDB. Organism: Homo sapiens.

- IKBKG interacts with FLT4 (physical association). protein array, PMID 20098747